hs6st3b (ZFIN:ZDB-GENE-070103-3)
GO-CAM causal activity model. Organism: Danio rerio.

Annotated activities:
- hs6st3b has 3'-phosphoadenosine 5'-phosphosulfate binding [direct assay: PMID 28103688]
- hs6st3b has oligosaccharide binding [direct assay: PMID 28103688]
- hs6st3b has sulfotransferase activity [direct assay: PMID 28103688]